Organism: Aliarcobacter butzleri (strain RM4018) (Arcobacter butzleri)

Member: Bifunctional protein FolD, gene folD (Abu_0637), UniProt A8ESH8, EC 1.5.1.5, 3.5.4.9
  (6R)-5,10-methylene-5,6,7,8-tetrahydrofolate + NADP(+) = (6R)-5,10-methenyltetrahydrofolate + NADPH [RHEA:22812]
  (6R)-5,10-methenyltetrahydrofolate + H2O = (6R)-10-formyltetrahydrofolate + H(+) [RHEA:23700]
  Function: Catalyzes the oxidation of 5,10-methylenetetrahydrofolate to 5,10-methenyltetrahydrofolate and then the hydrolysis of 5,10-methenyltetrahydrofolate to 10-formyltetrahydrofolate.
  Evidence for the pathway: by sequence model

Pathway: tetrahydrofolate interconversion (one-carbon metabolism) in Aliarcobacter butzleri (strain RM4018) (Arcobacter butzleri).
